MNXR203307: reaction in the MetaNetX namespace

Reaction: 3-oxopresphingofungin + 2 H(+) + NADPH = presphingofungin + NADP(+)
Mass and charge balanced.
Compounds:
- 3-oxopresphingofungin (MNXM1411853; chebi:231804), C20H34NO4, charge -1, SMILES CCCCCCC/C=C/CCCC/C=C/[C@H](O)CC(=O)[C@H](N)C(=O)[O-]
- H(+) (MNXM1; mnx:PROTON), H, charge 1, SMILES [H+]
- NADPH (MNXM738702; chebi:57783), C21H26N7O17P3, charge -4, SMILES NC(=O)C1=CN([C@@H]2O[C@H](COP(=O)([O-])OP(=O)([O-])OC[C@H]3O[C@@H](N4C=NC5=C4N=CN=C5N)[C@H](OP(=O)([O-])[O-])[C@@H]3O)[C@@H](O)[C@H]2O)C=CC1
- presphingofungin (MNXM1411854; chebi:231805), C20H37NO4, charge 0, SMILES CCCCCCC/C=C/CCCC/C=C/[C@H](O)C[C@H](O)[C@H]([NH3+])C(=O)[O-]
- NADP(+) (MNXM5; chebi:58349), C21H25N7O17P3, charge -3, SMILES NC(=O)C1=CC=C[N+]([C@@H]2O[C@H](COP(=O)([O-])OP(=O)([O-])OC[C@H]3O[C@@H](N4C=NC5=C4N=CN=C5N)[C@H](OP(=O)([O-])[O-])[C@@H]3O)[C@@H](O)[C@H]2O)=C1
EC numbers: 1.1.1

The same reaction in each source database:
- MetaCyc RXN-24025: presphingofungin + NADP+ <= 3-dehydropresphingofungin + NADPH + H+
- Rhea 81159: 3-oxopresphingofungin + NADPH + 2 H(+) = presphingofungin + NADP(+)
